Valine, leucine and isoleucine biosynthesis in Gloeocapsopsis dulcis
Subsystem of Moore2023 - Gloeocapsopsis dulcis model  (BioModels MODEL2303050001), a genome-scale metabolic model of Gloeocapsopsis dulcis. It holds 17 reactions.
The model assigns no subsystems; reactions are grouped by the KEGG pathway of their KEGG reaction, so a group may be only a fragment of its pathway.

reaction | equation | compartment | EC | gene rule | PMID
rxn05109 | H2O + Pyruvate + Acetyl-CoA → CoA + H+ + D-Citramalate | cytosol | 2.3.1.182 | - | -
L-threonine ammonia-lyase (2-oxobutanoate-forming) | L-Threonine → NH3 + 2-Oxobutyrate | cytosol | 4.3.1.19 | - | -
pyruvate:2-oxobutanoate acetaldehydetransferase (decarboxylating) | Pyruvate + H+ + 2-Oxobutyrate → CO2 + 2-Aceto-2-hydroxybutanoate | cytosol | 2.2.1.6 | - | -
(S)-2-Aceto-2-hydroxybutanoate:NADP+ oxidoreductase (isomerizing) | 2-Aceto-2-hydroxybutanoate → (R)-3-Hydroxy-3-methyl-2-oxopentanoate | cytosol | 1.1.1.86, 5.4.99.3 | - | -
(R)-2,3-Dihydroxy-3-methylpentanoate:NADP+ oxidoreductase (isomerizing) | NADP + 2,3-Dihydroxy-3-methylvalerate ⇌ NADPH + H+ + (R)-3-Hydroxy-3-methyl-2-oxopentanoate | cytosol | 1.1.1.86 | - | -
(2R,3S)-3-methylmalate:NAD+ oxidoreductase | NADH + CO2 + 2-Oxobutyrate ⇌ NAD + D-erythro-3-Methylmalate | cytosol | 1.1.1.85 | - | -
L-Valine:2-oxoglutarate aminotransferase | 2-Oxoglutarate + L-Valine ⇌ L-Glutamate + 3-Methyl-2-oxobutanoate | cytosol | 2.6.1.42, 2.6.1.6 | - | -
L-Leucine:2-oxoglutarate aminotransferase | 2-Oxoglutarate + L-Leucine ⇌ L-Glutamate + 4MOP | cytosol | 2.6.1.67, 2.6.1.42, 2.6.1.6 | - | -
L-Isoleucine:2-oxoglutarate aminotransferase | 2-Oxoglutarate + L-Isoleucine ⇌ L-Glutamate + 3MOP | cytosol | 2.6.1.42 | - | -
acetyl-CoA:3-methyl-2-oxobutanoate C-acetyltransferase (thioester-hydrolysing, carboxymethyl-forming) | H2O + Acetyl-CoA + 3-Methyl-2-oxobutanoate → CoA + H+ + 2-Isopropylmalate | cytosol | 2.3.3.13, 4.1.3.12 | - | -
2-Isopropylmalate hydro-lyase | 2-Isopropylmalate ⇌ H2O + 2-Isopropylmaleate | cytosol | 4.2.1.33 | - | -
3-Isopropylmalate hydro-lyase | 3-Isopropylmalate ⇌ H2O + 2-Isopropylmaleate | cytosol | 4.2.1.33 | - | -
L-Valine:pyruvate aminotransferase | Pyruvate + L-Valine ⇌ L-Alanine + 3-Methyl-2-oxobutanoate | cytosol | 2.6.1.66 | - | -
(R)-2,3-Dihydroxy-3-methylbutanoate:NADP+ oxidoreductase (isomerizing) | NADP + 2,3-Dihydroxy-isovalerate ⇌ NADPH + H+ + 2-Oxo-3-hydroxyisovalerate | cytosol | 1.1.1.86 | - | -
3-Isopropylmalate:NAD+ oxidoreductase | NAD + 3-Isopropylmalate ⇌ NADH + H+ + 2-isopropyl-3-oxosuccinate | cytosol | 1.1.1.85 | - | -
2-Oxo-4-methyl-3-carboxypentanoate decarboxylation | H+ + 2-isopropyl-3-oxosuccinate → CO2 + 4MOP | cytosol | - | - | -
(R)-2,3-Dihydroxy-3-methylpentanoate hydro-lyase | 2,3-Dihydroxy-3-methylvalerate → H2O + 3MOP | cytosol | 4.2.1.9 | - | -